# Glucose-6-phosphate isomerase (gene PGI, UniProt A1AIK3, HMDBP13099); also called GPI, Phosphoglucose isomerase, Phosphohexose isomerase, PGI, PHI

Organism: Escherichia coli APEC O1
EC: 5.3.1.9
Domains: PGI (PF00342)

## Reactions
Glucose 6-phosphate = Fructose 6-phosphate (experimental data)
Glucose 6-phosphate = beta-D-Glucose 6-phosphate (experimental data; R02739)
Glucose 6-phosphate = Beta-D-Fructose 6-phosphate (experimental data; R02740)
beta-D-Glucose 6-phosphate = Beta-D-Fructose 6-phosphate (experimental data; R03321)

## Pathways
Amino sugar and nucleotide sugar metabolism (map00520); Biosynthesis of secondary metabolites (map01110); Carbon metabolism (map01200); gluconeogenesis; glycolysis; Glycolysis / Gluconeogenesis (map00010); Microbial metabolism in diverse environments (map01120); Pentose phosphate pathway (map00030); Starch and sucrose metabolism (map00500)

## Gene Ontology
Biological process: gluconeogenesis; glycolysis
Cellular component: cytoplasm
Molecular function: glucose-6-phosphate isomerase activity

## References
PMID 17293413